Relations of Homo sapiens IFNL1 in Comparative Toxicogenomics Database, through Pathway Commons
This database curates links between chemicals and genes. Its gene-to-gene pairs are inferred by rule, often only because both genes are linked to the same chemical, so the cited papers may not show a direct effect.

IFNL1 is affected by 2-Hydroxy-6-(8,11,14-pentadecatrienyl)benzoic acid [PMID 37611859]; 5'-S-methyl-5'-thioadenosine [PMID 37611859]; CGP 52608 [PMID 28238834]; GW 6471 [PMID 37611859]; GW 9662 [PMID 37611859]; N(alpha)-methyl-L-tryptophan [PMID 31054353]; S-(1,2-dichlorovinyl)-L-cysteine [PMID 35811015]; benzo[a]pyrene [PMID 27901495]; bis(2-ethylhexyl) phthalate [PMID 37611859]; genistein [PMID 20884965]; lipopolysaccharide [PMID 35811015]; mono(2-ethylhexyl) phthalate; poly(I:C) [PMID 35817128]; valproic acid [PMID 29154799].
IFNL1 is in a complex with RORA.